EC 6.3.5.1: NAD+ synthase (glutamine-hydrolysing) (BRENDA) (part 1 of 2)
Reaction: ATP + deamido-NAD+ + L-glutamine + H2O = AMP + diphosphate + NAD+ + L-glutamate
Class: Ligases > Forming carbon-nitrogen bonds > Carbon-nitrogen ligases with glutamine as amido-N-donor
Synonyms: abNadE, General stress protein 38, glutamine-dependent NAD+ synthetase, GSP38, mtuNadE, NAD synthetase (glutamine), NAD(+) synthase [glutamine-hydrolyzing], NAD+ synthase, NAD+ synthetase, NAD+ synthetase (glutamine-hydrolysing), NadE-679, NadE-738, NADS, nic13, Nicotinamide adenine dinucleotide synthetase (glutamine), Nitrogen-regulatory protein, Qns1, Sporulation protein outB, Synthetase, nicotinamide adenine dinucleotide (glutamine)
BRENDA pathways: NAD metabolism
KEGG pathways: Nicotinate and nicotinamide metabolism
MetaCyc pathways: NAD biosynthesis from 2-amino-3-carboxymuconate semialdehyde; NAD de novo biosynthesis I; NAD de novo biosynthesis III; NAD de novo biosynthesis IV (anaerobic); NAD salvage (plants); NAD salvage pathway I (PNC VI cycle); NAD salvage pathway II (PNC IV cycle); NAD salvage pathway V (PNC V cycle)

Protein in Mycobacterium tuberculosis: NAD+ synthase is encoded by the MTCY428.08 gene [Cantoni 1998]; studied in [Bellinzoni 2002, Bellinzoni 2005, Boshoff 2008, LaRonde-LeBlanc 2009]; nadE (P9WJJ3) (gene nadE) [Chuenchor 2012]
Natural substrates and products in Mycobacterium tuberculosis: ATP + deamido-NAD+ + L-glutamine + H2O -> AMP + diphosphate + NAD+ + L-glutamate (last step in NAD+ biosynthesis) [Cantoni 1998]; ATP + deamido-NAD+ + L-glutamine + H2O -> AMP + diphosphate + NAD+ + L-glutamate [Bellinzoni 2002, Chuenchor 2012]
Substrates and products in Mycobacterium tuberculosis: ATP + deamido-NAD+ + L-glutamine + H2O -> AMP + diphosphate + NAD+ + L-glutamate [Cantoni 1998]; ATP + deamido-NAD+ + NH3 + H2O -> AMP + diphosphate + NAD+ (NAD+ synthase is able to use ammonia or glutamine as nitrogen source) [Cantoni 1998]; ATP + deamido-NAD+ + NH4+ + H2O -> AMP + diphosphate + NAD+ [Bellinzoni 2002]; ATP + deamido-NAD+ + L-Gln -> AMP + diphosphate + NAD+ + L-Glu [Bellinzoni 2005, LaRonde-LeBlanc 2009]; ATP + deamido-NAD+ + NH4+ -> AMP + diphosphate + NAD+ [Bellinzoni 2005]; ATP + deamido-NAD+ + NH3 + H2O -> AMP + diphosphate + NAD+ [LaRonde-LeBlanc 2009]
Cofactors in Mycobacterium tuberculosis: ATP (structure of the ATP-binding site at the mtuNadE synthetase domain, overview) [Chuenchor 2012]
Activators (+) in Mycobacterium tuberculosis: the formation of the synthetase intermediate analogues complex, NaAD-AMP intermediate and diphosphatei, triggers structural changes leading to enzyme activation [Chuenchor 2012]
Inhibitors (-) in Mycobacterium tuberculosis: 3-[([7-[5-(benzyloxy)-2-(methoxycarbonyl)-1H-indol-1-yl]heptyl]oxy)carbonyl]-1-methylpyridinium [Boshoff 2008]; 4-[([7-[5-(benzyloxy)-2-(methoxycarbonyl)-1H-indol-1-yl]heptyl]oxy)carbonyl]-N,N,N-trimethylanilinium [Boshoff 2008]; 4-[([8-[5-(benzyloxy)-1H-indol-1-yl]octyl]oxy)carbonyl]-N,N,N-trimethylanilinium [Boshoff 2008]; 4-[2-([9-[5-(benzyloxy)-2-(methoxycarbonyl)-1H-indol-1-yl]nonyl]oxy)-2-oxoethyl]-N,N,N-trimethylanilinium [Boshoff 2008]; adenosine 5'-[alpha,beta-methylene]triphosphate (i.e. AMP-CPP, nonhydrolysable analogue of ATP) [Chuenchor 2012]; nicotinic acid-adenine dinucleotide (i.e. NaAD+) [Chuenchor 2012]
Ki in Mycobacterium tuberculosis: 0.7 mM for adenosine 5'-[alpha,beta-methylene]triphosphate (pH and temperature not specified in the publication) [Chuenchor 2012]
IC50 in Mycobacterium tuberculosis: 0.0218 mM for 4-[([7-[5-(benzyloxy)-2-(methoxycarbonyl)-1H-indol-1-yl]heptyl]oxy)carbonyl]-N,N,N-trimethylanilinium (pH 8.5, 37°C) [Boshoff 2008]; 0.0248 mM for 4-[([8-[5-(benzyloxy)-1H-indol-1-yl]octyl]oxy)carbonyl]-N,N,N-trimethylanilinium (pH 8.5, 37°C) [Boshoff 2008]; 0.0578 mM for 4-[2-([9-[5-(benzyloxy)-2-(methoxycarbonyl)-1H-indol-1-yl]nonyl]oxy)-2-oxoethyl]-N,N,N-trimethylanilinium (pH 8.5, 37°C) [Boshoff 2008]; 0.0633 mM for 3-[([7-[5-(benzyloxy)-2-(methoxycarbonyl)-1H-indol-1-yl]heptyl]oxy)carbonyl]-1-methylpyridinium (pH 8.5, 37°C) [Boshoff 2008]
KM in Mycobacterium tuberculosis: 0.52 mM for deamido-NAD+ (37°C, pH 8.0, recombinant NadE-679) [Bellinzoni 2002]; 0.79 mM for ATP (37°C, pH 8.0, recombinant NadE-679) [Bellinzoni 2002]; 1.1 mM for L-glutamine (37°C, pH 8.8, recombinant NadE-738) [Bellinzoni 2002]; 1.3 mM for ATP (37°C, pH 8.5, recombinant NadE-738) [Bellinzoni 2002]; 1.6 mM for L-glutamine (37°C, pH 8.5, recombinant NadE-679) [Bellinzoni 2002]; 2.5 mM for NH4+ (37°C, pH 8.0, recombinant NadE-679) [Bellinzoni 2002]; 2.9 mM for deamido-NAD+ (37°C, pH 8.5, recombinant NadE-738) [Bellinzoni 2002]; 27 mM for NH4+ (37°C, pH 8.5, recombinant NadE-738) [Bellinzoni 2002]; 0.5 mM for deamido-NAD+ (wild-type enzyme) [Bellinzoni 2005]; 0.8 mM for ATP (wild-type enzyme) [Bellinzoni 2005]; 0.8 mM for ATP (mutant enzyme E52A) [Bellinzoni 2005]; 1.3 mM for ATP (mutant enzyme C176A) [Bellinzoni 2005]; 1.4 mM for deamido-NAD+ (mutant enzyme C176A) [Bellinzoni 2005]; 1.4 mM for deamido-NAD+ (mutant enzyme E52A) [Bellinzoni 2005]; 1.6 mM for L-Gln (wild-type enzyme) [Bellinzoni 2005]; 1.6 mM for NH4+ (mutant enzyme E52A) [Bellinzoni 2005]; 2.3 mM for NH4+ (mutant enzyme C176A) [Bellinzoni 2005]; 2.7 mM for NH4+ (wild-type enzyme) [Bellinzoni 2005]; 0.089 mM for NH3 (mutant D656A, ammonia-dependent reaction) [LaRonde-LeBlanc 2009]; 0.12 mM for ATP (wild-type, glutamine-dependent reaction) [LaRonde-LeBlanc 2009]; 0.13 mM for deamido-NAD+ (wild-type, glutamine-dependent reaction) [LaRonde-LeBlanc 2009]; 0.6 mM for ATP (mutant C176A, ammonia-dependent reaction) [LaRonde-LeBlanc 2009]; 0.65 mM for deamido-NAD+ (mutant C176A, ammonia-dependent reaction) [LaRonde-LeBlanc 2009]; 0.7 mM for deamido-NAD+ (wild-type, ammonia-dependent reaction) [LaRonde-LeBlanc 2009]; 1.3 mM for L-Gln (wild-type, glutamine-dependent reaction) [LaRonde-LeBlanc 2009]; 1.4 mM for ATP (wild-type, ammonia-dependent reaction) [LaRonde-LeBlanc 2009]; 7.8 mM for L-Gln (mutant D656A, glutamine-dependent reaction) [LaRonde-LeBlanc 2009]; 15 mM for NH3 (mutant C176A, ammonia-dependent reaction) [LaRonde-LeBlanc 2009]; 20 mM for L-Gln (wild-type, ammonia-dependent reaction) [LaRonde-LeBlanc 2009]; 0.1-2 mM for ATP (pH and temperature not specified in the publication) [Chuenchor 2012]; 1.5 mM for L-glutamine (pH and temperature not specified in the publication) [Chuenchor 2012]
kcat in Mycobacterium tuberculosis: 0.0045 s-1 for NH3 (mutant D656A, ammonia-dependent reaction) [LaRonde-LeBlanc 2009]; 0.012 s-1 for L-Gln (mutant D656A, glutamine-dependent reaction) [LaRonde-LeBlanc 2009]; 0.5 s-1 for deamido-NAD+ (wild-type, glutamine-dependent reaction) [LaRonde-LeBlanc 2009]; 0.55 s-1 for L-Gln (wild-type, glutamine-dependent reaction) [LaRonde-LeBlanc 2009]; 0.6 s-1 for ATP (wild-type, glutamine-dependent reaction) [LaRonde-LeBlanc 2009]; 2.6 s-1 for deamido-NAD+ (wild-type, ammonia-dependent reaction) [LaRonde-LeBlanc 2009]; 2.9 s-1 for ATP (wild-type, ammonia-dependent reaction) [LaRonde-LeBlanc 2009]; 3 s-1 for ATP (mutant C176A, ammonia-dependent reaction) [LaRonde-LeBlanc 2009]; 3 s-1 for L-Gln (wild-type, ammonia-dependent reaction) [LaRonde-LeBlanc 2009]; 3.3 s-1 for NH3 (mutant C176A, ammonia-dependent reaction) [LaRonde-LeBlanc 2009]; 3.7 s-1 for deamido-NAD+ (mutant C176A, ammonia-dependent reaction) [LaRonde-LeBlanc 2009]
kcat/KM in Mycobacterium tuberculosis: 0.0015 mM-1 s-1 for L-Glu (mutant D656A, glutamine-dependent reaction) [LaRonde-LeBlanc 2009]; 0.051 mM-1 s-1 for NH3 (mutant D656A, ammonia-dependent reaction) [LaRonde-LeBlanc 2009]; 0.15 mM-1 s-1 for L-Glu (wild-type, ammonia-dependent reaction) [LaRonde-LeBlanc 2009]; 0.22 mM-1 s-1 for NH3 (mutant C176A, ammonia-dependent reaction) [LaRonde-LeBlanc 2009]; 0.42 mM-1 s-1 for L-Glu (wild-type, glutamine-dependent reaction) [LaRonde-LeBlanc 2009]; 2.1 mM-1 s-1 for ATP (wild-type, ammonia-dependent reaction) [LaRonde-LeBlanc 2009]; 3.7 mM-1 s-1 for deamido-NAD+ (wild-type, ammonia-dependent reaction) [LaRonde-LeBlanc 2009]; 3.8 mM-1 s-1 for deamido-NAD+ (wild-type, glutamine-dependent reaction) [LaRonde-LeBlanc 2009]; 5 mM-1 s-1 for ATP (mutant C176A, ammonia-dependent reaction) [LaRonde-LeBlanc 2009]; 5 mM-1 s-1 for ATP (wild-type, glutamine-dependent reaction) [LaRonde-LeBlanc 2009]; 5.7 mM-1 s-1 for deamido-NAD+ (mutant C176A, ammonia-dependent reaction) [LaRonde-LeBlanc 2009]
Specific activity in Mycobacterium tuberculosis: 0.09 µmol/min/mg (glutamine-dependent activity) [Cantoni 1998]; 0.23 µmol/min/mg (NH3 dependent activity) [Cantoni 1998]; 0.033 µmol/min/mg (recombinant NadE-738, nitrogen donor glutamine) [Bellinzoni 2002]; 0.1 µmol/min/mg (recombinant NadE-738, nitrogen donor NH4+) [Bellinzoni 2002]; 0.44 µmol/min/mg (recombinant NadE-679, nitrogen donor glutamine) [Bellinzoni 2002]; 0.67 µmol/min/mg (recombinant NadE-679, nitrogen donor NH4+) [Bellinzoni 2002]
Function in Mycobacterium tuberculosis: evolution (most residues lining the ATP-binding site are conserved among the glutamine-dependent NAD+ synthetases, whereas residues not conserved, such as Leu399 andGly366, interact with the adenine ring and the adenylyl ribose with the backbone oxygen and nitrogen) [Chuenchor 2012]; the enzyme contains glutaminase and synthetase active sites, structures and ligand binding, overview. The ATP-binding site is located in a deep cleft formed solely by a single subunit next to the nicotinic acidadenine dinucleotide-binding site [Chuenchor 2012]
Variants in Mycobacterium tuberculosis: C176A (complete loss of glutamine-dependent activity, retains 90% of its NH3-dependent activity) [Bellinzoni 2005]; E52A (complete loss of glutamine-dependent activity, retains 30% of its NH3-dependent activity) [Bellinzoni 2005]; K121A (complete loss of glutamine-dependent and NH3-dependent activity) [Bellinzoni 2005]; C176A (activity smilar to wild-type) [LaRonde-LeBlanc 2009]; D656A (strong decrease in catalytic efficiency) [LaRonde-LeBlanc 2009]; C176A (site-directed mutagenesis, inactive mutant, analysis of ligand binding structures) [Chuenchor 2012]; L486A (site-directed mutagenesis) [Chuenchor 2012]; L486F (site-directed mutagenesis) [Chuenchor 2012]; Y58A (site-directed mutagenesis) [Chuenchor 2012]
Subunits in Mycobacterium tuberculosis: x * 98000, SDS-PAGE [Cantoni 1998]; octamer (8 * 67000, SDS-PAGE) [Bellinzoni 2002]
Molecular weight in Mycobacterium tuberculosis: 98000 Da (x * 98000, SDS-PAGE) [Cantoni 1998]; 67000 Da (8 * 67000, SDS-PAGE) [Bellinzoni 2002]; 600000 Da (gel filtration, NadE-679) [Bellinzoni 2002]
pH optimum in Mycobacterium tuberculosis: 8 (recombinant NadE-679, nitrogen donor NH4+) [Bellinzoni 2002]; 8.5 (recombinant NadE-738, nitrogen donor NH4+, recombinant NadE-679, nitrogen donor glutamine) [Bellinzoni 2002]; 8.8 (recombinant NadE-738, nitrogen donor glutamine) [Bellinzoni 2002]
Crystal structure in Mycobacterium tuberculosis: native enzyme and selenomethionine-derivative, to 2.35 and 3.0 A resolution, respectively. Homooctameric subunit organization suggesting a tight dependence of catalysis on the quaternary structure, a 40 A intersubunit ammonia tunnel and structural elements that may be involved in the transfer of information between catalytic sites [LaRonde-LeBlanc 2009]; wild-type mtuNadE in complex with 6-diazo-5-oxo-L-norleucine/NaAD+ and mutant enzymes, hanging drop vapour diffusion method, different combinations of the ligands 3 mM NaAD+, 4 mM ATP, 7 mM adenosine 5'-[alpha,beta-methylene]triphosphate, 20 mM L-glutamine, 6 mM NAD+, 10 mM AMP, 4 mM diphosphate, 100 mM L-glutamate, and 10 mM or 120 mM MgCl2 are used in the co-crystallization experiments, crystallization solution contains 1.2-1.6 M ammonium citrate tribasic, pH 6.5-8.0, with 5-15% v/v glycerol, 20°C, X-ray diffraction structure determination analysis at 2.0-2.85 A resolution, molecular replacement [Chuenchor 2012]
Cloning in Mycobacterium tuberculosis: expression of His-tagged NAD+ synthase in Escherichia coli [Cantoni 1998]; most efficient expression of His-tagged NadE-738 and NadE-679 in Escherichia coli strain Origami [Bellinzoni 2002]; expression in Escherichia coli [LaRonde-LeBlanc 2009]
Purification in Mycobacterium tuberculosis: recombinant NAD+ synthase, Ni2+ chelate resin affinity chromatography [Cantoni 1998]; recombinant NadE-738 and NadE-679, Ni2+-nitrilotriacetic acid agarose, gel filtration [Bellinzoni 2002]; mutant enzymes expressed in Escherichia coli [Bellinzoni 2005]
Names used in Mycobacterium tuberculosis: NadE-679 (short NadE form, probably raising from translation of NadE gene from an internal start codon) [Bellinzoni 2002]; NadE-679 [Bellinzoni 2002]; NadE-738 [Bellinzoni 2002]; NAD+ synthetase [Bellinzoni 2005, Chuenchor 2012]; glutamine-dependent NAD+ synthetase [Chuenchor 2012]; mtuNadE [Chuenchor 2012]

Protein in Saccharomyces cerevisiae: studied in [Rising 1994, Yu 1972, Wojcik 2006]
Substrates and products in Saccharomyces cerevisiae: ATP + deamido-NAD+ + L-Gln -> AMP + diphosphate + NAD+ + L-Glu [Rising 1994, Yu 1972]; ATP + deamido-NAD+ + Gln + hydroxylamine -> AMP + diphosphate + hydroxamate analog + ? [Yu 1972]; ATP + deamido-NAD+ + NH4+ -> AMP + diphosphate + NAD+ [Yu 1972]; Gln + hydroxylamine -> AMP + diphosphate + hydroxamate analog + ? [Yu 1972]; ATP + deamido-NAD+ + L-glutamine + H2O -> AMP + diphosphate + NAD+ + L-glutamate [Wojcik 2006]
Cofactors in Saccharomyces cerevisiae: ATP [Wojcik 2006]
Metals and ions in Saccharomyces cerevisiae: Co2+ (can partially replace Mg2+, at 5 mM 30% of the activity relative to Mg2+) [Yu 1972]; K+ (required) [Yu 1972]; Mg2+ (required) [Yu 1972]; Mn2+ (can partially replace Mg2+ at 1 mM. At 5 mM inhibition of NAD+ formation) [Yu 1972]; NH4+ (as effective as K+ in stimulating activity) [Yu 1972]
Activators (+) in Saccharomyces cerevisiae: nicotinic acid adenine dinucleotide (stimulates activity 50fold) [Wojcik 2006]
Inhibitors (-) in Saccharomyces cerevisiae: 6-diazo-5-oxo-L-norleucine [Yu 1972]; azaserine (progressively inhibits glutamine-dependent activity. With NH4+ as amide donor there is an initial 20% inhibition, then the NH4+-dependent activity remains constant) [Yu 1972]; diisopropyl fluorophosphate [Yu 1972]; Mn2+ (can partially replace Mg2+ at 1 mM. At 5 mM inhibition of NAD+ formation) [Yu 1972]; p-chloromercuribenzoate (glutamine-dependent and NH4+-dependent activity) [Yu 1972]
KM in Saccharomyces cerevisiae: 0.17 mM for ATP (pH 7.6) [Yu 1972]; 0.19 mM for deamido-NAD+ (pH 7.6) [Yu 1972]; 5 mM for Gln (pH 7.6) [Yu 1972]; 6.4 mM for NH4+ (pH 8.6) [Yu 1972]; 1.4 mM for L-glutamine (mutant enzyme Y601A, at 37°C) [Wojcik 2006]; 3.5 mM for L-glutamine (mutant enzyme Y532A/Y601A, at 37°C) [Wojcik 2006]; 5.3 mM for L-glutamine (wild type enzyme, at 37°C) [Wojcik 2006]
kcat in Saccharomyces cerevisiae: turnover number: 1260, NAD+ production [Yu 1972]; 0.12 s-1 for L-glutamine (mutant enzyme Y532A/Y601A, at 37°C) [Wojcik 2006]; 0.16 s-1 for L-glutamine (mutant enzyme Y601A, at 37°C) [Wojcik 2006]; 6.4 s-1 for L-glutamine (wild type enzyme, at 37°C) [Wojcik 2006]
Specific activity in Saccharomyces cerevisiae: 0.225 µmol/min/mg [Rising 1994]; 2.1 µmol/min/mg [Rising 1994]; 0.0002 µmol/min/mg (mutant enzyme R112L, at 37°C, with 2 mM ATP, 5 mM MgCl2, 50 mM Tris-HCl, pH 8.0, 56 mM KCl, and 0.2 mg/ml bovine serum albumin) [Wojcik 2006]; 0.0011 µmol/min/mg (mutant enzyme D593A/F622A, at 37°C, with 2 mM ATP, 5 mM MgCl2, 50 mM Tris-HCl, pH 8.0, 56 mM KCl, and 0.2 mg/ml bovine serum albumin) [Wojcik 2006]; 0.0017 µmol/min/mg (mutant enzyme Y532A/M621A, at 37°C, with 2 mM ATP, 5 mM MgCl2, 50 mM Tris-HCl, pH 8.0, 56 mM KCl, and 0.2 mg/ml bovine serum albumin) [Wojcik 2006]; 0.0017 µmol/min/mg (mutant enzyme Y532A/Y601A, at 37°C, with 2 mM ATP, 5 mM MgCl2, 50 mM Tris-HCl, pH 8.0, 56 mM KCl, and 0.2 mg/ml bovine serum albumin) [Wojcik 2006]; 0.0087 µmol/min/mg (mutant enzyme L604N, at 37°C, with 2 mM ATP, 5 mM MgCl2, 50 mM Tris-HCl, pH 8.0, 56 mM KCl, and 0.2 mg/ml bovine serum albumin) [Wojcik 2006]; 0.015 µmol/min/mg (mutant enzyme L604A/L519A, at 37°C, with 2 mM ATP, 5 mM MgCl2, 50 mM Tris-HCl, pH 8.0, 56 mM KCl, and 0.2 mg/ml bovine serum albumin) [Wojcik 2006]; 0.024 µmol/min/mg (mutant enzyme R112S, at 37°C, with 2 mM ATP, 5 mM MgCl2, 50 mM Tris-HCl, pH 8.0, 56 mM KCl, and 0.2 mg/ml bovine serum albumin) [Wojcik 2006]; 0.0533 µmol/min/mg (mutant enzyme I111A, at 37°C, with 2 mM ATP, 5 mM MgCl2, 50 mM Tris-HCl, pH 8.0, 56 mM KCl, and 0.2 mg/ml bovine serum albumin) [Wojcik 2006]; 0.0931 µmol/min/mg (mutant enzyme Y601A, at 37°C, with 2 mM ATP, 5 mM MgCl2, 50 mM Tris-HCl, pH 8.0, 56 mM KCl, and 0.2 mg/ml bovine serum albumin) [Wojcik 2006]; 0.112 µmol/min/mg (mutant enzyme E177A, at 37°C, with 2 mM ATP, 5 mM MgCl2, 50 mM Tris-HCl, pH 8.0, 56 mM KCl, and 0.2 mg/ml bovine serum albumin) [Wojcik 2006]; 0.288 µmol/min/mg (mutant enzyme F622A, at 37°C, with 2 mM ATP, 5 mM MgCl2, 50 mM Tris-HCl, pH 8.0, 56 mM KCl, and 0.2 mg/ml bovine serum albumin) [Wojcik 2006]; 0.293 µmol/min/mg (mutant enzyme L604A, at 37°C, with 2 mM ATP, 5 mM MgCl2, 50 mM Tris-HCl, pH 8.0, 56 mM KCl, and 0.2 mg/ml bovine serum albumin) [Wojcik 2006]; 0.435 µmol/min/mg (mutant enzyme D593A, at 37°C, with 2 mM ATP, 5 mM MgCl2, 50 mM Tris-HCl, pH 8.0, 56 mM KCl, and 0.2 mg/ml bovine serum albumin) [Wojcik 2006]; 0.644 µmol/min/mg (mutant enzyme M621A, at 37°C, with 2 mM ATP, 5 mM MgCl2, 50 mM Tris-HCl, pH 8.0, 56 mM KCl, and 0.2 mg/ml bovine serum albumin) [Wojcik 2006]; 2.33 µmol/min/mg (wild type enzyme, at 37°C, with 2 mM ATP, 5 mM MgCl2, 50 mM Tris-HCl, pH 8.0, 56 mM KCl, and 0.2 mg/ml bovine serum albumin) [Wojcik 2006]
Variants in Saccharomyces cerevisiae: D593A (poor synthetase activity) [Wojcik 2006]; D593A/F622A (synthetase dead) [Wojcik 2006]; E177A (poor synthetase activity) [Wojcik 2006]; F622A (poor synthetase activity) [Wojcik 2006]; I111A (poor synthetase activity) [Wojcik 2006]; L529A/L604A (poor synthetase activity) [Wojcik 2006]; L604A (poor synthetase activity) [Wojcik 2006]; L604N (poor synthetase activity) [Wojcik 2006]; M621A (synthetase mutant that depresses all activities) [Wojcik 2006]; R112L (poor synthetase activity that inhibit substrate synergism) [Wojcik 2006]; R112S (poor synthetase activity that inhibit substrate synergism) [Wojcik 2006]; Y532A/Y601A (synthetase dead) [Wojcik 2006]; Y601A (poor synthetase activity) [Wojcik 2006]; Y601A/M621A (synthetase dead) [Wojcik 2006]
Subunits in Saccharomyces cerevisiae: x * 65000 + x * 80000, SDS-PAGE [Rising 1994]
Molecular weight in Saccharomyces cerevisiae: 65000 Da (x * 65000 + x * 80000, SDS-PAGE) [Rising 1994]; 80000 Da (x * 65000 + x * 80000, SDS-PAGE) [Rising 1994]; 630000 Da (high speed equilibrium ultracentrifugation) [Yu 1972]
pH optimum in Saccharomyces cerevisiae: 6.2-8.4 (broad peak of activity with a maximum around 7.6, with Gln as the amide donor) [Yu 1972]; 8.4-8.8 (with NH4+ as amide donor) [Yu 1972]
pH range in Saccharomyces cerevisiae: 7.8-9.3 (7.8: about 40% of maximal activity, 9.3: about 50% of maximal activity, with NH4+ as amide donor) [Yu 1972]
pH stability in Saccharomyces cerevisiae: 6-10 (overnight, no loss of activity) [Yu 1972]
Stability in Saccharomyces cerevisiae: repeated freezing and thawing accelerates inactivation [Yu 1972]
Storage in Saccharomyces cerevisiae: 4°C, 0.2 mg per ml, 10 d, 60% loss of activity [Yu 1972]
Cloning in Saccharomyces cerevisiae: expressed in Escherichia coli [Wojcik 2006]
Purification in Saccharomyces cerevisiae: partial [Rising 1994]
Application in Saccharomyces cerevisiae: synthesis (enzymatic method for efficient synthesis of NAD+ of high purity with 3H, 14C, or other labels at any nonexchangeable position of the NMN+ or AMP portions of the NAD+ molecule) [Rising 1994]
Names used in Saccharomyces cerevisiae: glutamine-dependent NAD+ synthetase [Wojcik 2006]; Qns1 (couples a glutamine amidotransferase domain to a second active site that requires ammonia as a reactant) [Wojcik 2006]

Protein in Homo sapiens: studied in [Zerez 1990]; NADSYN1 (Q6IA69) [Hara 2003]; recombinant enzyme [Bembenek 2005]
Substrates and products in Homo sapiens: ATP + deamido-NAD+ + L-Gln -> AMP + diphosphate + NAD+ + L-Glu [Zerez 1990, Bembenek 2005]; ATP + deamido-NAD+ + NH4+ -> AMP + diphosphate + NAD+ [Zerez 1990]; ATP + deamido-NAD+ + L-glutamine + H2O -> AMP + diphosphate + NAD+ + L-glutamate (NADsyn1 uses not only ammonia but also glutamine. The Vmax/KM-value for NADsyn1 with glutamine is 6.3fold higher than the Vmax/Km-value for NH3) [Hara 2003]; ATP + deamido-NAD+ + NH3 -> AMP + diphosphate + NAD+ (NADsyn1 uses not only ammonia but also glutamine. The Vmax/KM-value for NADsyn1 with glutamine is 6.3fold higher than the Vmax/Km-value for NH3) [Hara 2003]
Metals and ions in Homo sapiens: K+ (required) [Zerez 1990]; K+ (Km: 8.32 mM) [Zerez 1990]; Mg2+ (required) [Zerez 1990]; Mg2+ (Km: 1.36 mM) [Zerez 1990]; Mg2+ (required for activity) [Hara 2003]
Inhibitors (-) in Homo sapiens: Pb2+ [Zerez 1990]; Zn2+ [Zerez 1990]; gossypol [Bembenek 2005]
KM in Homo sapiens: 0.108 mM for deamido-NAD+ [Zerez 1990]; 0.154 mM for ATP [Zerez 1990]; 2.17 mM for Gln [Zerez 1990]; 64.2 mM for NH4+ [Zerez 1990]; 0.049 mM for deamido-NAD+ (37°C, wild-type NADsyn1) [Hara 2003]; 0.089 mM for ATP (37°C, wild-type NADsyn1) [Hara 2003]; 0.12 mM for ATP (37°C, NADsyn1 C175S mutant) [Hara 2003]; 0.2 mM for deamido-NAD+ (37°C, NADsyn1 C175S mutant) [Hara 2003]; 1.44 mM for L-glutamine (37°C, wild-type NADsyn1) [Hara 2003]; 13.1 mM for NH3 (37°C, wild-type NADsyn1) [Hara 2003]; 23.9 mM for NH3 (37°C, NADsyn1 C175S mutant) [Hara 2003]; 0.001 mM for L-Gln (pH 7.5) [Bembenek 2005]; 0.015 mM for ATP (pH 7.5) [Bembenek 2005]; 0.04 mM for deamido-NAD+ (pH 7.5) [Bembenek 2005]
kcat/KM in Homo sapiens: the Vmax/KM-value for NADsyn1 with glutamine is 6.3fold higher than the Vmax/Km-value for NH3 [Hara 2003]
Specific activity in Homo sapiens: 0.017 µmol/min/mg [Zerez 1990]; coupled enzyme assay for the measurement of recombinant human NAD+ synthetase by employing lactate dehydrogenase in a cycling/amplification reaction linked ultimately to the fluorescence generation of resorufin from reazurin via diaphorase [Bembenek 2005]
Source tissue in Homo sapiens: erythrocyte [Zerez 1990]; brain (the major sites of NADsyn1 gene expression are the small intestine, kidney, liver, and testis, whereas the skeletal muscle, spleen, lung, heart, and brain show a weak signal) [Hara 2003]; heart (the major sites of NADsyn1 gene expression are the small intestine, kidney, liver, and testis, whereas the skeletal muscle, spleen, lung, heart, and brain show a weak signal) [Hara 2003]; kidney (the major sites of NADsyn1 gene expression are the small intestine, kidney, liver, and testis, whereas the skeletal muscle, spleen, lung, heart, and brain show a weak signal) [Hara 2003]; liver (the major sites of NADsyn1 gene expression are the small intestine, kidney, liver, and testis, whereas the skeletal muscle, spleen, lung, heart, and brain show a weak signal) [Hara 2003]; lung (the major sites of NADsyn1 gene expression are the small intestine, kidney, liver, and testis, whereas the skeletal muscle, spleen, lung, heart, and brain show a weak signal) [Hara 2003]; skeletal muscle (the major sites of NADsyn1 gene expression are the small intestine, kidney, liver, and testis, whereas the skeletal muscle, spleen, lung, heart, and brain show a weak signal) [Hara 2003]; small intestine (the major sites of NADsyn1 gene expression are the small intestine, kidney, liver, and testis, whereas the skeletal muscle, spleen, lung, heart, and brain show a weak signal) [Hara 2003]; spleen (the major sites of NADsyn1 gene expression are the small intestine, kidney, liver, and testis, whereas the skeletal muscle, spleen, lung, heart, and brain show a weak signal) [Hara 2003]; testis (the major sites of NADsyn1 gene expression are the small intestine, kidney, liver, and testis, whereas the skeletal muscle, spleen, lung, heart, and brain show a weak signal) [Hara 2003]
Variants in Homo sapiens: C175S (in contrast with the wild-type NADsyn1, the activity of the mutant NADsyn1 (C175S-NADsyn1) is not detected when glutamine is used as a substrate, whereas the activity remains unaltered with NH4Cl) [Hara 2003]
Subunits in Homo sapiens: hexamer (6 * 80000, wild-type and C175S mutant enzyme, SDS-PAGE) [Hara 2003]; hexamer (6 * 80300, calculated from sequence) [Hara 2003]
Molecular weight in Homo sapiens: 483000 Da (gel filtration) [Zerez 1990]; 80000 Da (6 * 80000, wild-type and C175S mutant enzyme, SDS-PAGE) [Hara 2003]; 80300 Da (6 * 80300, calculated from sequence) [Hara 2003]; 500000 Da (non-denaturing PAGE) [Hara 2003]
pH optimum in Homo sapiens: 6.8-7.4 [Zerez 1990]
pH range in Homo sapiens: 6-8 (6.0: about 75% of maximal activity, 8.0: about 55% of maximal activity) [Zerez 1990]
Stability in Homo sapiens: EDTA and KCl increase stability substantially [Zerez 1990]
Storage in Homo sapiens: 4°C, 24 h, complete loss of activity [Zerez 1990]
Cloning in Homo sapiens: expression of Nadsyn1 and mutant enzyme C175S as His6-tagged proteins in COS-7 cells [Hara 2003]; expression in Sf9 insect cells [Bembenek 2005]
Purification in Homo sapiens: partial [Zerez 1990]
Application in Homo sapiens: medicine (erythrocyte NAD synthetase is activated by lead, and the activity is a sensitive indicator of lead exposure in human) [Zerez 1990]

Protein in Herbaspirillum seropedicae: nadE (D8IS59) [Laskoski 2016]
Natural substrates and products in Herbaspirillum seropedicae: ATP + deamido-NAD+ + L-glutamine + H2O -> AMP + diphosphate + NAD+ + L-glutamate [Laskoski 2016]
Substrates and products in Herbaspirillum seropedicae: enzyme NadE1 uses glutamine as a preferential nitrogen donor, poor activity with NH3 [Laskoski 2016]
Cofactors in Herbaspirillum seropedicae: ATP [Laskoski 2016]
Metals and ions in Herbaspirillum seropedicae: Mg2+ (required) [Laskoski 2016]
KM in Herbaspirillum seropedicae: Michaelis-Menten and Hanes-Woolf kinetics, kinetic analysis [Laskoski 2016]; 0.01 mM for deamido-NAD+ (pH 8.5, 30°C, recombinant His-tagged enzyme) [Laskoski 2016]; 0.031 mM for ATP (pH 8.5, 30°C, recombinant His-tagged enzyme) [Laskoski 2016]; 0.365 mM for L-glutamine (pH 8.5, 30°C, recombinant His-tagged enzyme) [Laskoski 2016]
Subunits in Herbaspirillum seropedicae: octamer (8 * 70000-75000, recombinant enzyme, SDS-PAGE, sequence calculation, and gel filtration) [Laskoski 2016]
Molecular weight in Herbaspirillum seropedicae: 548000 Da (recombinant enzyme, gel filtration) [Laskoski 2016]
pH optimum in Herbaspirillum seropedicae: 8.5 (assay at) [Laskoski 2016]
Temperature optimum in Herbaspirillum seropedicae: 30 °C (assay at) [Laskoski 2016]
Cloning in Herbaspirillum seropedicae: gene nadE1, sequence comparisons, the nadE1 gene is linked to glnB encoding the signal transduction protein GlnB, recombinant expression of His-tagged enzyme in Escherichia coli strain BL21(DE3) [Laskoski 2016]
Purification in Herbaspirillum seropedicae: recombinant His-tagged enzyme from Escherichia coli strain BL21(DE3) by nickel affinity chromatography and gel filtration [Laskoski 2016]
Names used in Herbaspirillum seropedicae: glutamine-dependent NAD synthetase [Laskoski 2016]; glutamine-dependent NadEGln [Laskoski 2016]; Hsero_1894 [Laskoski 2016]; NadE1 [Laskoski 2016]; nicotinamide adenine dinucleotide synthetase enzyme [Laskoski 2016]

Protein in Thermotoga maritima: studied in [Resto 2009]
Substrates and products in Thermotoga maritima: ATP + deamido-NAD+ + L-Gln -> AMP + diphosphate + NAD+ + L-Glu [Resto 2009]; ATP + deamido-NAD+ + NH3 + H2O -> AMP + diphosphate + NAD+ [Resto 2009]
KM in Thermotoga maritima: 0.021 mM for deamido-NAD+ (pH 8.3, 37°C) [Resto 2009]; 0.095 mM for ATP (pH 8.3, 37°C) [Resto 2009]; 0.33 mM for NH3 (pH 8.3, 37°C) [Resto 2009]; 0.42 mM for L-Gln (pH 8.3, 37°C) [Resto 2009]
kcat in Thermotoga maritima: 0.15 s-1 for ATP (pH 8.3, 37°C) [Resto 2009]; 0.16 s-1 for deamido-NAD+ (pH 8.3, 37°C) [Resto 2009]; 0.24 s-1 for NH3 (pH 8.3, 37°C) [Resto 2009]; 0.288 s-1 for L-Gln (pH 8.3, 37°C) [Resto 2009]
kcat/KM in Thermotoga maritima: 0.68 mM-1 s-1 for L-Gln (pH 8.3, 37°C) [Resto 2009]; 0.7 mM-1 s-1 for NH3 (pH 8.3, 37°C) [Resto 2009]; 1.6 mM-1 s-1 for ATP (pH 8.3, 37°C) [Resto 2009]; 7.6 mM-1 s-1 for deamido-NAD+ (pH 8.3, 37°C) [Resto 2009]
Temperature optimum in Thermotoga maritima: 80 °C (at temperatures above 65°C the glutamine-dependent reaction becomes about 20% faster than the ammonia-dependent at 80°C) [Resto 2009]
Temperature range in Thermotoga maritima: 65-80 °C (at temperatures above 65°C the glutamine-dependent reaction becomes about 20% faster than the ammonia-dependent at 80°C) [Resto 2009]
Cloning in Thermotoga maritima: expression in Escherichia coli, with SUMO tag [Resto 2009]
Purification in Thermotoga maritima: recombinant enzyme [Resto 2009]

References:
[Rising 1994] Rising, K.A.; Schramm, C.L. Enzymatic synthesis of NAD+ with the specific incorporation of atomic labels (1994), J. Am. Chem. Soc., 116, 6531-6536.
[Yu 1972] Yu, C.K.; Dietrich, L.S. Purification and properties of yeast nicotinamide adenine dinucleotide synthetase (1972), J. Biol. Chem., 247, 4794-4802.
[Zerez 1990] Zerez, C.R.; Wong, M.D.; Tanaka, K.R. Partial purification and properties of nicotinamide adenine dinucleotide synthetase from human erythrocytes: evidence that enzyme activity is a sensitive indicator of lead exposure (1990), Blood, 75, 1576-1582.
[Cantoni 1998] Cantoni, R.; Branzoni, M.; Labo, M.; Rizzi, M.; Riccardi, G. The MTCY428.08 gene of Mycobacterium tuberculosis codes for NAD+ synthetase (1998), J. Bacteriol., 180, 3218-3221.
[Hara 2003] Hara, N.; Yamada, K.; Terashima, M.; Osago, H.; Shimoyama, M.; Tsuchiya, M. Molecular identification of human glutamine- and ammonia-dependent NAD synthetases. Carbon-nitrogen hydrolase domain confers glutamine dependency (2003), J. Biol. Chem., 278, 10914-10921.
[Bellinzoni 2002] Bellinzoni, M.; De Rossi, E.; Branzoni, M.; Milano, A.; Peverali, F.A.; Rizzi, M.; Riccardi, G. Heterologous expression, purification, and enzymatic activity of Mycobacterium tuberculosis NAD(+) synthetase (2002), Protein Expr. Purif., 25, 547-557.
[Bembenek 2005] Bembenek, M.E.; Kuhn, E.; Mallender, W.D.; Pullen, L.; Li, P.; Parsons, T. A fluorescence-based coupling reaction for monitoring the activity of recombinant human NAD synthetase (2005), Assay Drug Dev. Technol., 3, 533-541.
[Bellinzoni 2005] Bellinzoni, M.; Buroni, S.; Pasca, M.R.; Guglierame, P.; Arcesi, F.; De Rossi, E.; Riccardi, G. Glutamine amidotransferase activity of NAD+ synthetase from Mycobacterium tuberculosis depends on an amino-terminal nitrilase domain (2005), Res. Microbiol., 156, 173-177.
[Wojcik 2006] Wojcik, M.; Seidle, H.F.; Bieganowski, P.; Brenner, C. Glutamine-dependent NAD+ synthetase. How a two-domain, three-substrate enzyme avoids waste (2006), J. Biol. Chem., 281, 33395-33402.
[Boshoff 2008] Boshoff, H.I.; Xu, X.; Tahlan, K.; Dowd, C.S.; Pethe, K.; Camacho, L.R.; Park, T.H.; Yun, C.S.; Schnappinger, D.; Ehrt, S.; Williams, K.J.; Barry, C.E. Biosynthesis and recycling of nicotinamide cofactors in Mycobacterium tuberculosis. An essential role for NAD in nonreplicating bacilli (2008), J. Biol. Chem., 283, 19329-19341.
[Resto 2009] Resto, M.; Yaffe, J.; Gerratana, B. An ancestral glutamine-dependent NAD(+) synthetase revealed by poor kinetic synergism (2009), Biochim. Biophys. Acta, 1794, 1648-1653.
[LaRonde-LeBlanc 2009] LaRonde-LeBlanc, N.; Resto, M.; Gerratana, B. Regulation of active site coupling in glutamine-dependent NAD(+) synthetase (2009), Nat. Struct. Mol. Biol., 16, 421-429.
[Chuenchor 2012] Chuenchor, W.; Doukov, T.I.; Resto, M.; Chang, A.; Gerratana, B. Regulation of the intersubunit ammonia tunnel in Mycobacterium tuberculosis glutamine-dependent NAD+ synthetase (2012), Biochem. J., 443, 417-426.
[Laskoski 2016] Laskoski, K.; Santos, A.R.; Bonatto, A.C.; Pedrosa, F.O.; Souza, E.M.; Huergo, L.F. In vitro characterization of the NAD+ synthetase NadE1 from Herbaspirillum seropedicae (2016), Arch. Microbiol., 198, 307-313 .